Reaction: novapikromycin + 4 an oxidized ferredoxin [iron-sulfur] cluster + 2 H2O = 4 a reduced ferredoxin [iron-sulfur] cluster + 4 H(+) + 2 O2 + narbomycin
Mass and charge balanced.

The same reaction in each source database:
- KEGG: Narbomycin + 4 Reduced ferredoxin + 4 H+ + 2 Oxygen <=> Novapikromycin + 4 Oxidized ferredoxin + 2 H2O

Names: narbomycin,reduced ferredoxin:oxygen oxidoreductase (novapikromyin-forming); pikromycin synthase
EC numbers: 1.14.15.33 (pikromycin synthase)
Source identifiers: KEGG R10627
MetaNetX MNXR113951
